Activation of the Nrf2 signaling pathway in kidney diseases
Protective Role of Nrf2 in Renal Disease. Melania Guerrero-Hue, et al. Antioxidants (Basel). 2021 Jan;10(1):39. PMC7824104, F3

Activation of the Nrf2 signaling pathway in kidney diseases. Several nephrotoxic stimuli, such as ROS, proteinuria, hyperglycemia, uremic toxins, or inflammation, promote Nrf2 activation in the kidney (fibroblasts, infiltrating leucocytes, tubuloepithelial, glomerular and endothelial cells). Activated Nrf2 induces the expression of phase II enzymes and inhibits the activation of intracellular pathways associated with renal injury (MAPKs, p38, JUN, ERK, JAK/STAT, NF-κB, TLRs), reducing oxidative stress, cell death, inflammation, and fibrosis.
